MIR6734 (Homo sapiens): relations recorded in Comparative Toxicogenomics Database

MIR6734 is affected by chromium(6+) [PMID 35101437]; decabromodiphenyl ether [PMID 34166751].